Regulon: HexR1 regulon
Species: Pseudomonas mendocina ymp
Database: RegPrecise 3
Biological process: Central carbohydrate metabolism
Effector: 2-keto-3-deoxy-6-phosphogluconate
Regulator family: RpiR
Regulator locus tag: Pmen_4485
Regulog: HexR1 - Pseudomonadaceae
Regulator type: Transcription factor
Regulation mode: repressor (activator)
Size: 4 genes in 3 operons
Method: comparative genomics reconstruction; positions are relative to the first gene's start codon

Regulated operons:
- aceE-aceF. Sites: TTGTAGTTTTACTACTA at -181 (score 5.8); ATGTAGTAAAACTACAA at -128 (score 6.3). Genes: aceE (Pmen_0576): Pyruvate dehydrogenase E1 component (EC 1.2.4.1); aceF (Pmen_0575): Dihydrolipoamide acetyltransferase component of pyruvate dehydrogenase complex (EC 2.3.1.12).
- zwf. Site: TTGTAGTTATACTACAT at -131 (score 6.3). Genes: zwf (Pmen_4486): Glucose-6-phosphate 1-dehydrogenase (EC 1.1.1.49).
- hexR1. Site: ATGTAGTATAACTACAA at -105 (score 6.3). Genes: hexR1 (Pmen_4485): Central carbohydrate metabolism transcription regulator HexR, RpiR family.
